# Benzoin Drug Metabolism Action Pathway (PW146740)

Organism: Homo sapiens
Category: Drug Action

## Compounds and other labels in the diagram
Benzoin